Small Extracellular Vesicles: Key Forces Mediating the Development and Metastasis of Colorectal Cancer
Small Extracellular Vesicles: Key Forces Mediating the Development and Metastasis of Colorectal Cancer. Wenjie Zhang, et al. Cells. 2022 Jun;11(11):1780. PMC9179504, F1

sEVs promote the formation of an immunosuppressive environment. sEVs form an immunosuppressive environment by inhibiting immune cells, recruiting immunosuppressive cells, and combining with TAMs. sEVs inhibit immune cells by PD-L1 causing immune cells to lose the ability to recognize and clear tumor cells, interfering with monocyte differentiation, and inhibiting NK2D expression in normal NK cells. KRAS mutation leads to increased IL-8 production, neutrophil recruitment, and the formation of neutrophil extracellular traps (NET). CONDE-h promotes Th17 cell differentiation. The methods by which sEVs recruit immunosuppressive cells include: HSP72 induces STAT3-dependent immunosuppressive functions of MDSC, and S100A9 promotes G-MDSC proliferation. The methods by which sEVs combine with TAMs are as follows: miR-25-3p, miR-130b-3p, and miR-425-5p induce the M2 polarization of macrophages by activating the PI3K/AK signaling pathway, thereby promoting the CXCL12/CXCR4-induced liver metastasis of colorectal cancer (CRLM). Mir-934 induces the polarization of M2 macrophages by down-regulating PTEN expression and activating the PI3K/AKT signaling pathway; thus, it forms a positive feedback loop of CXCL13/CXCR5/NFκB/P65/Mir-934 to promote CRLM. Explanation: MDSC: Myeloid-derived suppressor cells, PD-L1: Programmed death-ligand 1.

Automatic matches of the figure's words to Homo sapiens gene names (unchecked): KRAS, GMDS, S100A9, PTEN, STAT3, CXCL13, CXCR4
Automatic matches of the figure's words to Mus musculus gene names (unchecked): Kras, Gmds, S100a9, Pten, Stat3, Cxcl13, Cxcr4
